MNXR206012: reaction in the MetaNetX namespace

Reaction: losartan-2-N-beta-D-glucuronide [side 1] + H(+) [side 1] + ADP [side 1] + phosphate [side 1] = losartan-2-N-beta-D-glucuronide [side 2] + ATP [side 1] + H2O [side 1]
Mass and charge balanced. Transport between compartments.
Compounds:
- losartan-2-N-beta-D-glucuronide (MNXM127424; chebi:149507), C28H30ClN6O7, charge -1, SMILES CCCCC1=NC(Cl)=C(CO)N1CC1=CC=C(C2=CC=CC=C2C2=NN([C@@H]3O[C@H](C(=O)[O-])[C@@H](O)[C@H](O)[C@H]3O)N=N2)C=C1
- H(+) (MNXM1; mnx:PROTON), H, charge 1, SMILES [H+]
- ADP (MNXM40333; chebi:456216), C10H12N5O10P2, charge -3, SMILES NC1=NC=NC2=C1N=CN2[C@@H]1O[C@H](COP(=O)([O-])OP(=O)([O-])[O-])[C@@H](O)[C@H]1O
- phosphate (MNXM9; chebi:43474), HO4P, charge -2, SMILES [H]OP(=O)([O-])[O-]
- ATP (MNXM3; chebi:30616), C10H12N5O13P3, charge -4, SMILES NC1=NC=NC2=C1N=CN2[C@@H]1O[C@H](COP(=O)([O-])OP(=O)([O-])OP(=O)([O-])[O-])[C@@H](O)[C@H]1O
- H2O (WATER; mnx:WATER), H2O, charge 0, SMILES [H]O[H]

The same reaction in each source database:
- VMH LSTNM7abc: Water [cytosol] + ATP [cytosol] + Losartan-N2-glucuronide / Losartan-M7 [extracellular] => h [cytosol] + ADP [cytosol] + hydrogenphosphate [cytosol] + Losartan-N2-glucuronide / Losartan-M7 [cytosol]
